EC 2.5.1.78: 6,7-dimethyl-8-ribityllumazine synthase (BRENDA) (part 1 of 5)
Reaction: 1-deoxy-L-glycero-tetrulose 4-phosphate + 5-amino-6-(D-ribitylamino)uracil = 6,7-dimethyl-8-(D-ribityl)lumazine + 2 H2O + phosphate
Class: Transferases > Transferring alkyl or aryl groups, other than methyl groups > Transferring alkyl or aryl groups, other than methyl groups (only sub-subclass identified to date)
Synonyms: 6,7-dimethyl-8-ribityllumazine synthase, 6,7-dimethyl-8-ribityllumazine synthase 1, 6,7-dimethyl-8-ribityllumazine synthase 2, BLS, lumazine synthase, lumazine synthase 1, lumazine synthase 2, lumazine synthase/riboflavin synthase complex, luminazine synthase, MbtLS, MJ0303, Pbls, RIB4, ribE (gene name), RibH, ribH1, RibH1 protein, RibH2, type I lumazine synthase
BRENDA pathways: flavin biosynthesis
KEGG pathways: Biosynthesis of secondary metabolites; Riboflavin metabolism
MetaCyc pathways: flavin biosynthesis I (bacteria and plants); flavin biosynthesis II (archaea); flavin biosynthesis III (fungi)

Kis, K.; Volk, R.; Bacher, A. Biosynthesis of riboflavin. Studies on the reaction mechanism of 6,7-dimethyl-8-ribityllumazine synthase (1995), Biochemistry, 34, 2883-2892.
Organisms: 
Names used: 6,7-dimethyl-8-ribityllumazine-synthase (beta-subunit of the enzyme complex) []; lumazinesynthase/riboflavin synthase complex, icosahedral capsid of 60 beta subunits enclosing a triplet of alpha subunits (icosahedral capsid of 60 beta subunits enclosing a triplet of alpha subunits) []

Kis, K.; Bacher, A. Substrate channeling in the lumazine synthase/riboflavin synthase complex of Bacillus subtilis (1995), J. Biol. Chem., 270, 16788-16795.
Organisms: Bacillus subtilis
Substrates and products: 5-amino-6-(1-D-ribitylamino)pyrimidine-2,4(1H,3H)-dione + (3R)-3,4-dihydroxy-2-butanone 4-phosphate -> 6,7-dimethyl-8-(1-D-ribityl)lumazine + 2 H2O + phosphate; 5-amino-6-(1-D-ribitylamino)pyrimidine-2,4(1H,3H)-dione + (3S)-3,4-dihydroxy-2-butanone -> ?; 5-amino-6-(1-D-ribitylamino)pyrimidine-2,4(1H,3H)-dione + (S)-2-hydroxy-3-oxobutyl dihydrogen phosphate -> 6,7-dimethyl-8-(1-D-ribityl)lumazine + phosphate + 2 H2O (lumazine synthase/riboflavin synthase complex, the beta subunit carries lumazine synthase activity. Product channeling for subsequent synthesis of riboflavin by riboflavin synthase present in the complex); 5-amino-6-(1-D-ribitylamino)pyrimidine-2,4(1H,3H)-dione + 5-nitro-6-ribitylamino-2,4(1H,3H)-pyrimidinedione -> ?
KM: 0.005 mM for 5-nitro-6-ribitylamino-2,4(1H,3H)-pyrimidinedione (native enzyme complex, pH 7.0, 37°C); 0.13 mM for (3S)-3,4-dihydroxy-2-butanone (native enzyme complex, pH 7.0, 37°C)
kcat: 0.056 s-1 for L-3,4-dihydroxybutan-2-one 4-phosphate (native enzyme complex, pH 7.0, 37°C); 0.056 s-1 for 5-nitro-6-ribitylamino-2,4(1H,3H)-pyrimidinedione (native enzyme complex, pH 7.0, 37°C); 0.076 s-1 for L-3,4-dihydroxybutan-2-one 4-phosphate (hollow beta60 capsid, pH 7.0, 37°C); 0.076 s-1 for 5-nitro-6-ribitylamino-2,4(1H,3H)-pyrimidinedione (hollow beta60 capsid, pH 7.0, 37°C)
pH optimum: 7.5
Temperature optimum: 37 °C (assay at)

Cushman, M.; Yang, D.; Gerhardt, S.; Huber, R.; Fischer, M.; Kis, K.; Bacher, A. Design, synthesis, and evaluation of 6-carboxyalkyl and 6-phosphonoxyalkyl derivatives of 7-oxo-8-ribitylaminolumazines as inhibitors of riboflavin synthase and lumazine synthase (2002), J. Org. Chem., 67, 5807-5816.
Organisms: Bacillus subtilis
Protein: lumazine synthase/riboflavin synthase complex
Substrates and products: 5-amino-6-(1-D-ribitylamino)pyrimidine-2,4(1H,3H)-dione + (S)-2-hydroxy-3-oxobutyl dihydrogen phosphate -> 6,7-dimethyl-8-(1-D-ribityl)lumazine + phosphate + 2 H2O
Inhibitors (-): 4-[2,4,7-trioxo-8-[(2S,3S,4R)-2,3,4,5-tetrahydroxypentyl]-1,2,3,4,7,8-hexahydropteridin-6-yl]butanoic acid (uncompetitive, comparison with inhibition of Escherichia coli riboflavin synthase); 4-[2,4,7-trioxo-8-[(2S,3S,4R)-2,3,4,5-tetrahydroxypentyl]-1,2,3,4,7,8-hexahydropteridin-6-yl]butyl dihydrogen phosphate (competitive, comparison with inhibition of Escherichia coli riboflavin synthase); 4-[2,4,7-trioxo-8-[(2S,3S,4R)-2,3,4,5-tetrahydroxypentyl]-1,2,3,4,7,8-hexahydropteridin-6-yl]propyl dihydrogen phosphate (uncompetitive, comparison with inhibition of Escherichia coli riboflavin synthase); 5-(hexyl 6-dihydrogen phosphate)-6-([(2S,3S,4R)-2,3,4,5-tetrahydroxypentyl]amino)pyrimidine-2,4(1H,3H)-dione (mixed inhibition, comparison with inhibition of Escherichia coli riboflavin synthase); 5-(pentyl 6-dihydrogen phosphate)-6-([(2S,3S,4R)-2,3,4,5-tetrahydroxypentyl]amino)pyrimidine-2,4(1H,3H)-dione (mixed inhibition, comparison with inhibition of Escherichia coli riboflavin synthase); 6-methyl-7-methylidene-8-[(2S,3S,4R)-2,3,4,5-tetrahydroxypentyl]-7,8-dihydropyrido[2,3-d]pyrimidine-2,4(1H,3H)-dione (mixed inhibition, comparison with inhibition of Escherichia coli riboflavin synthase); 9-[(2S,3S,4R)-2,3,4,5-tetrahydroxypentyl]-7,9-dihydro-1H-purine-2,6,8(3H)-trione (comparison with inhibition of Escherichia coli riboflavin synthase)
Ki: 0.046 mM for 9-[(2S,3S,4R)-2,3,4,5-tetrahydroxypentyl]-7,9-dihydro-1H-purine-2,6,8(3H)-trione (pH 7.5, 37°C, recombinant beta60 capsid); 0.084 mM for 4-[2,4,7-trioxo-8-[(2S,3S,4R)-2,3,4,5-tetrahydroxypentyl]-1,2,3,4,7,8-hexahydropteridin-6-yl]butanoic acid (pH 7.5, 37°C, recombinant beta60 capsid); 0.094 mM for 6-methyl-7-methylidene-8-[(2S,3S,4R)-2,3,4,5-tetrahydroxypentyl]-7,8-dihydropyrido[2,3-d]pyrimidine-2,4(1H,3H)-dione (pH 7.5, 37°C, recombinant beta60 capsid); 0.12 mM for 4-[2,4,7-trioxo-8-[(2S,3S,4R)-2,3,4,5-tetrahydroxypentyl]-1,2,3,4,7,8-hexahydropteridin-6-yl]propyl dihydrogen phosphate (pH 7.5, 37°C, recombinant beta60 capsid); 0.13 mM for 5-(hexyl 6-dihydrogen phosphate)-6-([(2S,3S,4R)-2,3,4,5-tetrahydroxypentyl]amino)pyrimidine-2,4(1H,3H)-dione (pH 7.5, 37°C, recombinant beta60 capsid); 0.16 mM for 4-[2,4,7-trioxo-8-[(2S,3S,4R)-2,3,4,5-tetrahydroxypentyl]-1,2,3,4,7,8-hexahydropteridin-6-yl]butyl dihydrogen phosphate (pH 7.5, 37°C, recombinant beta60 capsid); 0.18 mM for 5-(pentyl 6-dihydrogen phosphate)-6-([(2S,3S,4R)-2,3,4,5-tetrahydroxypentyl]amino)pyrimidine-2,4(1H,3H)-dione (pH 7.5, 37°C, recombinant beta60 capsid)
Crystal structure: molecular modeling of inhibitors to the active site
Cloning: expression of beta60 capsid

Cushman, M.; Yang, D.; Mihalic, J.T.; Chen, J.; Gerhardt, S.; Huber, R.; Fischer, M.; Kis, K.; Bacher, A. Incorporation of an amide into 5-phosphonoalkyl-6-D-ribitylaminopyrimidinedione lumazine synthase inhibitors results in an unexpected reversal of selectivity for riboflavin synthase vs lumazine synthase (2002), J. Org. Chem., 67, 6871-6877.
Organisms: Bacillus subtilis
Protein: lumazine synthase/riboflavin synthase complex
Inhibitors (-): 5-(4-phosphonobutyryl)amino-6-D-ribitylaminouracil (comparison with inhibition of Escherichia coli riboflavin synthase); 5-(5-phosphonopentyl)amino-6-D-ribitylaminouracil (comparison with inhibition of Escherichia coli riboflavin synthase); 5-(5-phosphonoxyvaleryl)amino-6-D-ribitylaminouracil (mixed inhibition, comparison with inhibition of Escherichia coli riboflavin synthase); 5-(hexyl 6-dihydrogen phosphate)-6-([(2S,3S,4R)-2,3,4,5-tetrahydroxypentyl]amino)pyrimidine-2,4(1H,3H)-dione (mixed inhibition, comparison with inhibition of Escherichia coli riboflavin synthase); incorporation of an amide into 5-phosphonoalkyl-6-D-ribitylaminopyrimidinedione lumazine synthase inhibitors results in an unexpected reversal of selectivity for riboflavin synthase versus lumazine synthase
Ki: 0.13 mM for 5-(hexyl 6-dihydrogen phosphate)-6-([(2S,3S,4R)-2,3,4,5-tetrahydroxypentyl]amino)pyrimidine-2,4(1H,3H)-dione (pH 7.5, 37°C, recombinant beta60 capsid); 0.83 mM for 5-(5-phosphonoxyvaleryl)amino-6-D-ribitylaminouracil (pH 7.5, 37°C, recombinant beta60 capsid); 0.86 mM for 5-(4-phosphonobutyryl)amino-6-D-ribitylaminouracil (pH 7.5, 37°C, recombinant beta60 capsid); 1 mM for 5-(5-phosphonopentyl)amino-6-D-ribitylaminouracil (pH 7.5, 37°C, recombinant beta60 capsid)
pH optimum: 7.5 (assay at)
Temperature optimum: 37 °C (assay at)
Cloning: expression of beta60 capsid carying lumazine synthase activity

Rodriguez-Fernandez, L.; Lopez-Jaramillo, F.J.; Bacher, A.; Fischer, M.; Weinkauf, S. Improvement of the quality of lumazine synthase crystals by protein engineering (2008), Acta Crystallogr. Sect. F, 64, 625-628.
Organisms: Bacillus subtilis
Protein: ribH (P11998)
Variants: D44G/C93S/C139S/T118A (mutant constructed to improve the overexpression and purification of the molecule as well as to obtain new crystal forms. Two cysteines are replaced to bypass misfolding problems and a charged surface residue is replaced to force different molecular packings. Mutant crystallizes in space group R3 and diffracts to 1.6 A resolution)
Crystal structure: native protein, 2.4 A resolution, space group P6322 or C2. Mutant D44G/C93S/C139S/T118A crystallizes in space group R3 and diffracts to 1.6 A resolution
Cloning: expression in Escherichia coli

Grill, S.; Yamaguchi, H.; Wagner, H.; Zwahlen, L.; Kusch, U.; Mack, M. Identification and characterization of two Streptomyces davawensis riboflavin biosynthesis gene clusters (2007), Arch. Microbiol., 188, 377-387.
Organisms: Streptomyces davaonensis
Natural substrates and products: 5-amino-6-(1-D-ribitylamino)pyrimidine-2,4(1H,3H)-dione + (S)-2-hydroxy-3-oxobutyl dihydrogen phosphate -> 6,7-dimethyl-8-(1-D-ribityl)lumazine + phosphate + 2 H2O (the enzyme is part of the riboflavin biosynthesis gene cluster)
Substrates and products: 5-amino-6-(1-D-ribitylamino)pyrimidine-2,4(1H,3H)-dione + (S)-2-hydroxy-3-oxobutyl dihydrogen phosphate -> 6,7-dimethyl-8-(1-D-ribityl)lumazine + phosphate + 2 H2O (penultimate step of riboflavin biosynthesis)
Names used: RibH

Klinke, S.; Zylberman, V.; Bonomi, H.R.; Haase, I.; Guimaraes, B.G.; Braden, B.C.; Bacher, A.; Fischer, M.; Goldbaum, F.A. Structural and kinetic properties of lumazine synthase isoenzymes in the order Rhizobiales (2007), J. Mol. Biol., 373, 664-680.
Organisms: Brucella abortus, Brucella melitensis, Mesorhizobium loti
Protein: isoform RibH1 [Brucella melitensis]; ribH1 (Q983B0), ribH2 (Q986N2) [Mesorhizobium loti]
Substrates and products: 5-amino-6-(1-D-ribitylamino)pyrimidine-2,4(1H,3H)-dione + (S)-2-hydroxy-3-oxobutyl dihydrogen phosphate -> 6,7-dimethyl-8-(1-D-ribityl)lumazine + phosphate + 2 H2O [Brucella melitensis, Mesorhizobium loti]; 5-amino-6-ribitylamino-2,4(1H,3H)-pyrimidinedione + L-3,4-dihydroxybutan-2-one 4-phosphate -> 6,7-dimethyl-8-(1-D-ribityl)lumazine + 2 H2O + phosphate [Mesorhizobium loti]
Inhibitors (-): 5-nitro-6-ribitylamino-2,4(1H,3H)-pyrimidinedione (crystallization data) [Brucella abortus, Brucella melitensis]; 5-nitro-6-ribitylamino-2,4(1H,3H)-pyrimidinedione (crystallization data; crystallization data) [Mesorhizobium loti]
KM: 0.0025 mM for 5-amino-6-ribitylamino-2,4(1H,3H)-pyrimidinedione (isoform RibH1, pH 7.0, 37°C) [Mesorhizobium loti]; 0.004 mM for 5-amino-6-ribitylamino-2,4(1H,3H)-pyrimidinedione (pH 7.0, 37°C) [Brucella melitensis]; 0.015 mM for L-3,4-dihydroxybutan-2-one 4-phosphate (isoform RibH1, pH 7.0, 37°C) [Mesorhizobium loti]; 0.02 mM for 5-amino-6-ribitylamino-2,4(1H,3H)-pyrimidinedione (isoform RibH2, pH 7.0, 37°C) [Mesorhizobium loti]; 0.225 mM for L-3,4-dihydroxybutan-2-one 4-phosphate (pH 7.0, 37°C) [Brucella melitensis]; 0.45 mM for L-3,4-dihydroxybutan-2-one 4-phosphate (isoform RibH2, pH 7.0, 37°C) [Mesorhizobium loti]
kcat: 0.0003 s-1 for 5-amino-6-ribitylamino-2,4(1H,3H)-pyrimidinedione (isoform RibH2, pH 7.0, 37°C) [Mesorhizobium loti]; 0.003 s-1 for 5-amino-6-ribitylamino-2,4(1H,3H)-pyrimidinedione (pH 7.0, 37°C) [Brucella melitensis]; 0.04 s-1 for 5-amino-6-ribitylamino-2,4(1H,3H)-pyrimidinedione (isoform RibH1, pH 7.0, 37°C) [Mesorhizobium loti]
Subunits: decamer (10 * 17300, calculated, isoform RibH2) [Mesorhizobium loti]; pentamer (5 * 16800, calculated, isoform RibH1) [Brucella abortus, Brucella melitensis]; pentamer (5 * 17200, calculated, isoform RibH1) [Mesorhizobium loti]
Molecular weight: 16800 Da (5 * 16800, calculated, isoform RibH1) [Brucella abortus, Brucella melitensis]; 17200 Da (5 * 17200, calculated, isoform RibH1) [Mesorhizobium loti]; 17300 Da (10 * 17300, calculated, isoform RibH2) [Mesorhizobium loti]; 75300 Da (isoform RibH1, light scattering experiments) [Brucella melitensis]; 80100 Da (light scattering experiments, isoform RibH1) [Brucella abortus]; 85500 Da (isoform RibH1, light scattering experiments) [Mesorhizobium loti]; 158500 Da (isoform RinH2, light scattering experiments) [Mesorhizobium loti]
pH optimum: 7 (assay at) [Brucella melitensis]
Temperature optimum: 37 °C (assay at) [Brucella melitensis]
Crystal structure: isoform RibH1, bound to the substrate analogue inhibitor 5-nitro-6-ribitylamino-2,4(1H,3H)-pyrimidinedione. Comparison with structure of isoform RibH2 [Brucella melitensis]; isoform RibH1, unliganded, to 2.2 A resolution, and bound to the substrate analogue inhibitor 5-nitro-6-ribitylamino-2,4(1H,3H)-pyrimidinedione. Comparison with structure of isoform RibH2 [Brucella abortus]; isoform RibH2, bound to the substrate analogue inhibitor 5-nitro-6-ribitylamino-2,4(1H,3H)-pyrimidinedione [Mesorhizobium loti]
Cloning: expression in Escherichia coli [Brucella abortus, Brucella melitensis, Mesorhizobium loti]
Names used: 6,7-dimethyl-8-ribityllumazine synthase [Brucella abortus]; ribH1 [Mesorhizobium loti]; RibH2 [Mesorhizobium loti]

Talukdar, A.; Illarionov, B.; Bacher, A.; Fischer, M.; Cushman, M. Synthesis and enzyme inhibitory activity of the s-nucleoside analogue of the ribitylaminopyrimidine substrate of lumazine synthase and product of riboflavin synthase (2007), J. Org. Chem., 72, 7167-7175.
Organisms: Bacillus subtilis, Mycobacterium tuberculosis, Schizosaccharomyces pombe
Inhibitors (-): 2,4-dioxo-6-[[(2R,3R,4R)-2,3,4,5-tetrahydroxypentyl]sulfanyl]-1,2,3,4-tetrahydropyrimidin-5-aminium chloride (inhibition of both lumazine synthase and riboflavin synthase) [Bacillus subtilis, Mycobacterium tuberculosis, Schizosaccharomyces pombe]; 5-nitro-6-[[(2R,3R,4R)-2,3,4,5 tetrahydroxypentyl]sulfanyl]pyrimidine-2,4(1H,3H)-dione (inhibition of both lumazine synthase and riboflavin synthase) [Bacillus subtilis, Mycobacterium tuberculosis, Schizosaccharomyces pombe]
Ki: 0.00016 mM for 2,4-dioxo-6-[[(2R,3R,4R)-2,3,4,5-tetrahydroxypentyl]sulfanyl]-1,2,3,4-tetrahydropyrimidin-5-aminium chloride (pH 7.0, 27°C) [Schizosaccharomyces pombe]; 0.002 mM for 5-nitro-6-[[(2R,3R,4R)-2,3,4,5 tetrahydroxypentyl]sulfanyl]pyrimidine-2,4(1H,3H)-dione (pH 7.0, 27°C) [Schizosaccharomyces pombe]; 0.0026 mM for 2,4-dioxo-6-[[(2R,3R,4R)-2,3,4,5-tetrahydroxypentyl]sulfanyl]-1,2,3,4-tetrahydropyrimidin-5-aminium chloride (pH 7.0, 27°C) [Bacillus subtilis]; 0.011 mM for 5-nitro-6-[[(2R,3R,4R)-2,3,4,5 tetrahydroxypentyl]sulfanyl]pyrimidine-2,4(1H,3H)-dione (pH 7.0, 27°C) [Mycobacterium tuberculosis]; 0.026 mM for 5-nitro-6-[[(2R,3R,4R)-2,3,4,5 tetrahydroxypentyl]sulfanyl]pyrimidine-2,4(1H,3H)-dione (pH 7.0, 27°C) [Bacillus subtilis]; 0.031 mM for 2,4-dioxo-6-[[(2R,3R,4R)-2,3,4,5-tetrahydroxypentyl]sulfanyl]-1,2,3,4-tetrahydropyrimidin-5-aminium chloride (pH 7.0, 27°C) [Mycobacterium tuberculosis]
pH optimum: 7 (assay at) [Bacillus subtilis, Schizosaccharomyces pombe, Mycobacterium tuberculosis]
Temperature optimum: 27 °C (assay at) [Bacillus subtilis, Schizosaccharomyces pombe]; 37 °C (assay at) [Mycobacterium tuberculosis]
Crystal structure: molecular modeling of enzyme with inhibitor 5-nitro-6-[[(2R,3R,4R)-2,3,4,5 tetrahydroxypentyl]sulfanyl]pyrimidine-2,4(1H,3H)-dione [Bacillus subtilis]

Zhang, Y.; Jin, G.; Illarionov, B.; Bacher, A.; Fischer, M.; Cushman, M. A new series of 3-alkyl phosphate derivatives of 4,5,6,7-tetrahydro-1-D-ribityl-1H-pyrazolo[3,4-d]pyrimidinedione as inhibitors of lumazine synthase: design, synthesis, and evaluation (2007), J. Org. Chem., 72, 7176-7184.
Organisms: Candida albicans, Mycobacterium tuberculosis, Pyricularia grisea
Inhibitors (-): 3-(1,3,7-trihydro-9-D-ribityl-2,6,8-purinetrione-7-yl)butane 1-phosphate (competitive) [Candida albicans, Mycobacterium tuberculosis, Pyricularia grisea]; 3-(1,3,7-trihydro-9-D-ribityl-2,6,8-purinetrione-7-yl)pentane 1-phosphate (competitive) [Candida albicans, Mycobacterium tuberculosis, Pyricularia grisea]; 3-[4,6-dioxo-4,5,6,7-tetrahydro-1-D-ribityl-1H-pyrazolo[3,4-d]pyrimidin-3-yl]propyl 1-phosphate (competitive) [Candida albicans, Mycobacterium tuberculosis]; 3-[4,6-dioxo-4,5,6,7-tetrahydro-1-D-ribityl-1H-pyrazolo[3,4-d]pyrimidin-3-yl]propyl 1-phosphate (mixed type inhibition) [Pyricularia grisea]; 4-[4,6-dioxo-4,5,6,7-tetrahydro1-D-ribityl-1H-pyrazolo[3,4-d]-pyrimidin-3-yl]butyl 1-phosphate (competitive) [Candida albicans, Mycobacterium tuberculosis]; 5-[4,6-dioxo-4,5,6,7-tetrahydro-1-D-ribityl-1H-pyrazolo[3,4-d]pyrimidin-3-yl]pentyl 1-phosphate (competitive) [Candida albicans, Mycobacterium tuberculosis]
Ki: 0.0000008 mM for 3-(1,3,7-trihydro-9-D-ribityl-2,6,8-purinetrione-7-yl)pentane 1-phosphate (pH 7.0, 27°C) [Pyricularia grisea]; 0.0000009 mM for 3-(1,3,7-trihydro-9-D-ribityl-2,6,8-purinetrione-7-yl)pentane 1-phosphate (pH 7.0, 27°C) [Candida albicans]; 0.0000013 mM for 4-[4,6-dioxo-4,5,6,7-tetrahydro1-D-ribityl-1H-pyrazolo[3,4-d]-pyrimidin-3-yl]butyl 1-phosphate (pH 7.0, 27°C) [Candida albicans]; 0.000002 mM for 3-(1,3,7-trihydro-9-D-ribityl-2,6,8-purinetrione-7-yl)butane 1-phosphate (pH 7.0, 27°C) [Pyricularia grisea]; 0.0000037 mM for 3-[4,6-dioxo-4,5,6,7-tetrahydro-1-D-ribityl-1H-pyrazolo[3,4-d]pyrimidin-3-yl]propyl 1-phosphate (pH 7.0, 27°C) [Candida albicans]; 0.0000041 mM for 4-[4,6-dioxo-4,5,6,7-tetrahydro1-D-ribityl-1H-pyrazolo[3,4-d]-pyrimidin-3-yl]butyl 1-phosphate (pH 7.0, 27°C) [Mycobacterium tuberculosis]; 0.0000047 mM for 5-[4,6-dioxo-4,5,6,7-tetrahydro-1-D-ribityl-1H-pyrazolo[3,4-d]pyrimidin-3-yl]pentyl 1-phosphate (pH 7.0, 27°C) [Mycobacterium tuberculosis]; 0.0000077 mM for 5-[4,6-dioxo-4,5,6,7-tetrahydro-1-D-ribityl-1H-pyrazolo[3,4-d]pyrimidin-3-yl]pentyl 1-phosphate (pH 7.0, 27°C) [Candida albicans]; 0.000014 mM for 3-(1,3,7-trihydro-9-D-ribityl-2,6,8-purinetrione-7-yl)butane 1-phosphate (pH 7.0, 27°C) [Candida albicans]; 0.000015 mM for 3-(1,3,7-trihydro-9-D-ribityl-2,6,8-purinetrione-7-yl)butane 1-phosphate (pH 7.0, 27°C) [Mycobacterium tuberculosis]; 0.00003 mM for 3-(1,3,7-trihydro-9-D-ribityl-2,6,8-purinetrione-7-yl)pentane 1-phosphate (pH 7.0, 27°C) [Mycobacterium tuberculosis]; 0.00004 mM for 3-[4,6-dioxo-4,5,6,7-tetrahydro-1-D-ribityl-1H-pyrazolo[3,4-d]pyrimidin-3-yl]propyl 1-phosphate (pH 7.0, 27°C) [Mycobacterium tuberculosis]; 0.000101 mM for 3-[4,6-dioxo-4,5,6,7-tetrahydro-1-D-ribityl-1H-pyrazolo[3,4-d]pyrimidin-3-yl]propyl 1-phosphate (pH 7.0, 27°C) [Pyricularia grisea]
pH optimum: 7 (assay at) [Mycobacterium tuberculosis, Candida albicans, Pyricularia grisea]
Temperature optimum: 27 °C (assay at) [Mycobacterium tuberculosis, Pyricularia grisea]; 37 °C (assay at) [Candida albicans]
Crystal structure: molecular modeling of enzyme in complex with inhibitor 3-(1,3,7-trihydro-9-D-ribityl-2,6,8-purinetrione-7-yl)pentane 1-phosphate. The pyrazolopyrimidinedione ring of the ligand is stacked with the indole ring of Trp27. The phosphate of the ligand is extensively hydrogen bonded with the one water molecule, the side chain nitrogens of Arg128, as well as the backbone nitrogens of Gln86 and Thr87 and the side-chain hydroxyl of Thr87. The ribityl hydroxyl groups are hydrogen bonded to the backbone nitrogen and oxygen of Asn114, the side-chain oxygens of Glu61, and the backbone nitrogen of Ile60. The pyrazolopyrimidinedione ring of the ligand is hydrogen bonded to the backbone nitrogen of Ala59, the backbone nitrogen of Ile83, backbone oxygen of Val81, and the side-chain nitrogen of Lys138 [Mycobacterium tuberculosis, Candida albicans]

Zhang, Y.; Illarionov, B.; Morgunova, E.; Jin, G.; Bacher, A.; Fischer, M.; Ladenstein, R.; Cushman, M. A new series of N-[2,4-dioxo-6-d-ribitylamino-1,2,3,4-tetrahydropyrimidin-5-yl]oxalamic acid derivatives as inhibitors of lumazine synthase and riboflavin synthase: design, synthesis, biochemical evaluation, crystallography, and mechanistic implications (2008), J. Org. Chem., 73, 2715-2724.
Organisms: Bacillus subtilis, Mycobacterium tuberculosis, Schizosaccharomyces pombe
Inhibitors (-): N-6-(ribitylamino)pyrimidine-2,4(1H,3H)-dion-5-ylpropionamide (partial inhibition, inhibition of both lumazine synthase and riboflavin synthase) [Bacillus subtilis]; N-6-(ribitylamino)pyrimidine-2,4(1H,3H)-dion-5-ylpropionamide (competitive, inhibition of both lumazine synthase and riboflavin synthase (EC 2.5.1.9)) [Mycobacterium tuberculosis]; N-6-(ribitylamino)pyrimidine-2,4(1H,3H)-dion-5-ylpropionamide (competitive, inhibition of both lumazine synthase and riboflavin synthase) [Schizosaccharomyces pombe]; N-6-(ribitylamino)pyrimidine-2,4(1H,3H)-dione-5-ylisobutyramide (partial inhibition, inhibition of both lumazine synthase and riboflavin synthase) [Bacillus subtilis]; N-6-(ribitylamino)pyrimidine-2,4(1H,3H)-dione-5-ylisobutyramide (partial inhibition, inhibition of both lumazine synthase and riboflavin synthase (EC 2.5.1.9)) [Mycobacterium tuberculosis]; N-6-(ribitylamino)pyrimidine-2,4(1H,3H)-dione-5-ylisobutyramide (competitive, inhibition of both lumazine synthase and riboflavin synthase) [Schizosaccharomyces pombe]; N-[2,4-dioxo-6-(ribitylamino)-1,2,3,4-tetrahydropyrimidin-5-yl]oxalamic acid ethyl ester (competitive, inhibition of both lumazine synthase and riboflavin synthase) [Bacillus subtilis]; N-[2,4-dioxo-6-(ribitylamino)-1,2,3,4-tetrahydropyrimidin-5-yl]oxalamic acid ethyl ester (partial inhibition, inhibition of both lumazine synthase and riboflavin synthase (EC 2.5.1.9)) [Mycobacterium tuberculosis]; N-[2,4-dioxo-6-(ribitylamino)-1,2,3,4-tetrahydropyrimidin-5-yl]oxalamic acid ethyl ester (mixed type inhibition, inhibition of both lumazine synthase and riboflavin synthase) [Schizosaccharomyces pombe]
IC50: 0.00101 mM for N-[2,4-dioxo-6-(ribitylamino)-1,2,3,4-tetrahydropyrimidin-5-yl]oxalamic acid ethyl ester (pH 7.0, 27°C) [Schizosaccharomyces pombe]; 0.004 mM for N-[2,4-dioxo-6-(ribitylamino)-1,2,3,4-tetrahydropyrimidin-5-yl]oxalamic acid ethyl ester (pH 7.0, 27°C) [Mycobacterium tuberculosis]; 0.0079 mM for N-6-(ribitylamino)pyrimidine-2,4(1H,3H)-dione-5-ylisobutyramide (pH 7.0, 27°C) [Schizosaccharomyces pombe]; 0.011 mM for N-6-(ribitylamino)pyrimidine-2,4(1H,3H)-dion-5-ylpropionamide (pH 7.0, 27°C) [Schizosaccharomyces pombe]; 0.02 mM for N-6-(ribitylamino)pyrimidine-2,4(1H,3H)-dion-5-ylpropionamide (pH 7.0, 27°C) [Bacillus subtilis]; 0.042 mM for N-6-(ribitylamino)pyrimidine-2,4(1H,3H)-dione-5-ylisobutyramide (pH 7.0, 27°C) [Mycobacterium tuberculosis]; 0.095 mM for N-6-(ribitylamino)pyrimidine-2,4(1H,3H)-dione-5-ylisobutyramide (pH 7.0, 27°C) [Bacillus subtilis]; 0.11 mM for N-6-(ribitylamino)pyrimidine-2,4(1H,3H)-dion-5-ylpropionamide (pH 7.0, 27°C) [Mycobacterium tuberculosis]; 0.607 mM for N-[2,4-dioxo-6-(ribitylamino)-1,2,3,4-tetrahydropyrimidin-5-yl]oxalamic acid ethyl ester (pH 7.0, 27°C) [Bacillus subtilis]
pH optimum: 7 (assay at) [Bacillus subtilis, Schizosaccharomyces pombe, Mycobacterium tuberculosis]
Temperature optimum: 27 °C (assay at) [Bacillus subtilis, Schizosaccharomyces pombe, Mycobacterium tuberculosis]
Crystal structure: in complex with inhibitor N-6-(ribitylamino)pyrimidine-2,4(1H,3H)-dion-5-ylpropionamide and phosphate, to 2.3 A resolution. The aromatic ring of the inhibitor is packed in the hydrophobic environment in the active site formed by Trp27, Ile60, Val81 and Val82, Ile83, Phe90, and Val93 residues of one subunit. The pyrimidine ring is in stacking interaction with the indole ring of Trp27 at a distance of 4 A [Mycobacterium tuberculosis]

Morgunova, E.; Meining, W.; Illarionov, B.; Haase, I.; Jin, G.; Bacher, A.; Cushman, M.; Fischer, M.; Ladenstein, R. Crystal structure of lumazine synthase from Mycobacterium tuberculosis as a target for rational drug design: binding mode of a new class of purinetrione inhibitors (2005), Biochemistry, 44, 2746-2758.
Organisms: Mycobacterium tuberculosis
Natural substrates and products: 5-amino-6-(1-D-ribitylamino)pyrimidine-2,4(1H,3H)-dione + (S)-2-hydroxy-3-oxobutyl dihydrogen phosphate -> 6,7-dimethyl-8-(1-D-ribityl)lumazine + phosphate + 2 H2O (penultimate step of riboflavin biosynthesis)
Substrates and products: 5-amino-6-(1-D-ribitylamino)pyrimidine-2,4(1H,3H)-dione + (S)-2-hydroxy-3-oxobutyl dihydrogen phosphate -> 6,7-dimethyl-8-(1-D-ribityl)lumazine + phosphate + 2 H2O
Inhibitors (-): 3-(1,3,7-trihydro-9-D-ribityl-2,6,8-purinetrion-7-yl)butane 1-phosphate (highly specific binding of the purinetrione inhibitor to the Mycobacterium tuberculosis enzyme with dissociation constants in micromolar range); 3-(1,3,7-trihydro-9-D-ribityl-2,6,8-purinetrione-7-yl)propane 1-phosphate (highly specific binding of the purinetrione inhibitor to the Mycobacterium tuberculosis enzyme with dissociation constants in micromolar range)
Crystal structure: crystallized in the presence of two inhibitor compounds 3-(1,3,7-trihydro-9-D-ribityl-2,6,8-purinetrione-7-yl)propane 1-phosphate and 3-(1,3,7-trihydro-9-D-ribityl-2,6,8-purinetrion-7-yl)butane 1-phosphate. The crystals are obtained in sitting drops by the vapor diffusion technique with the following macroseeding procedure
Names used: MbtLS

Yu, T.Y.; O'Connor, R.D.; Sivertsen, A.C.; Chiauzzi, C.; Poliks, B.; Fischer, M.; Bacher, A.; Haase, I.; Cushman, M.; Schaefer, J. 15N(31)P REDOR NMR studies of the binding of phosphonate reaction intermediate analogues to Saccharomyces cerevisiae lumazine synthase (2008), Biochemistry, 47, 13942-13951.
Organisms: Saccharomyces cerevisiae
Natural substrates and products: 5-amino-6-(1-D-ribitylamino)pyrimidine-2,4(1H,3H)-dione + (S)-2-hydroxy-3-oxobutyl dihydrogen phosphate -> 6,7-dimethyl-8-(1-D-ribityl)lumazine + phosphate + 2 H2O
Substrates and products: 5-amino-6-(1-D-ribitylamino)pyrimidine-2,4(1H,3H)-dione + (S)-2-hydroxy-3-oxobutyl dihydrogen phosphate -> 6,7-dimethyl-8-(1-D-ribityl)lumazine + phosphate + 2 H2O (NMR studies of the binding of phosphonate reaction intermediate analogues to Saccharomyces cerevisiae lumazine synthase. The Lys92 side chain could facilitate the exchange of inorganic phosphate eliminated from the substrate in one reaction, with the organic phosphate-containing substrate necessary for the next reaction)

Fischer, M.; Haase, I.; Feicht, R.; Richter, G.; Gerhardt, S.; Changeux, J.P.; Huber, R.; Bacher A. Biosynthesis of riboflavin: 6,7-dimethyl-8-ribityllumazine synthase of Schizosaccharomyces pombe (2002), Eur. J. Biochem., 269, 519-526.
Organisms: Schizosaccharomyces pombe
Protein: rib4 (Q9UUB1) (var. pombe)
Natural substrates and products: 5-amino-6-(1-D-ribitylamino)pyrimidine-2,4(1H,3H)-dione + (S)-2-hydroxy-3-oxobutyl dihydrogen phosphate -> 6,7-dimethyl-8-(1-D-ribityl)lumazine + phosphate + 2 H2O
Inhibitors (-): riboflavin
Ki: 0.017 mM for riboflavin (pH 7.0, 37°C, wild-type enzyme)
KM: 0.003 mM for 5-amino-6-ribitylamino-2,4(1H,3H)-pyrimidinedione (pH 7.0, 37°C, mutant enzyme W27F); 0.003 mM for 5-amino-6-ribitylamino-2,4(1H,3H)-pyrimidinedione (pH 7.0, 37°C, mutant enzyme W27Y); 0.005 mM for 5-amino-6-ribitylamino-2,4(1H,3H)-pyrimidinedione (pH 7.0, 37°C, wild-type enzyme); 0.065 mM for L-3,4-dihydroxybutan-2-one 4-phosphate (pH 7.0, 37°C, mutant enzyme W27F); 0.067 mM for L-3,4-dihydroxybutan-2-one 4-phosphate (pH 7.0, 37°C, wild-type enzyme); 0.086 mM for L-3,4-dihydroxybutan-2-one 4-phosphate (pH 7.0, 37°C, mutant enzyme W27Y); 0.137 mM for L-3,4-dihydroxybutan-2-one 4-phosphate (pH 7.0, 37°C, mutant enzyme W27I); 0.145 mM for L-3,4-dihydroxybutan-2-one 4-phosphate (pH 7.0, 37°C, mutant enzyme W27H); 0.168 mM for L-3,4-dihydroxybutan-2-one 4-phosphate (pH 7.0, 37°C, mutant enzyme W27G); 0.187 mM for L-3,4-dihydroxybutan-2-one 4-phosphate (pH 7.0, 37°C, mutant enzyme W27S); 0.23 mM for 5-amino-6-ribitylamino-2,4(1H,3H)-pyrimidinedione (pH 7.0, 37°C, mutant enzyme W27I); 0.4 mM for 5-amino-6-ribitylamino-2,4(1H,3H)-pyrimidinedione (pH 7.0, 37°C, mutant enzyme W27H); 0.43 mM for 5-amino-6-ribitylamino-2,4(1H,3H)-pyrimidinedione (pH 7.0, 37°C, mutant enzyme W27G); 0.46 mM for 5-amino-6-ribitylamino-2,4(1H,3H)-pyrimidinedione (pH 7.0, 37°C, mutant enzyme W27S)
Specific activity: 13 µmol/min/mg
Variants: W27F (the replacement of tryptophan 27 by aliphatic amino acids substantially reduces the affinity of the enzyme for riboflavin and for the substrate, 5-amino-6-ribitylamino-2,4(1H,3H)-pyrimidinedione); W27G (the replacement of tryptophan 27 by aliphatic amino acids substantially reduces the affinity of the enzyme for riboflavin and for the substrate, 5-amino-6-ribitylamino-2,4(1H,3H)-pyrimidinedione); W27H (the replacement of tryptophan 27 by aliphatic amino acids substantially reduces the affinity of the enzyme for riboflavin and for the substrate, 5-amino-6-ribitylamino-2,4(1H,3H)-pyrimidinedione); W27I (the replacement of tryptophan 27 by aliphatic amino acids substantially reduces the affinity of the enzyme for riboflavin and for the substrate, 5-amino-6-ribitylamino-2,4(1H,3H)-pyrimidinedione); W27S (the replacement of tryptophan 27 by aliphatic amino acids substantially reduces the affinity of the enzyme for riboflavin and for the substrate, 5-amino-6-ribitylamino-2,4(1H,3H)-pyrimidinedione); W27Y (the replacement of tryptophan 27 by aliphatic amino acids substantially reduces the affinity of the enzyme for riboflavin and for the substrate, 5-amino-6-ribitylamino-2,4(1H,3H)-pyrimidinedione)
Subunits: pentamer (5 * 17188, calculated from sequence); pentamer (5 * 17189, electrospray MS)
Molecular weight: 17188 Da (5 * 17188, calculated from sequence); 17189 Da (5 * 17189, electrospray MS); 87000 Da (sedimentation equilibrium centrifugation)
pH optimum: 7 (assay at)
Temperature optimum: 37 °C (assay at)
Crystal structure: sitting-drop vapour diffusion method, crystallizes in space group C222(1). The crystals diffract to a resolution of 2.4 A
Cloning: expression in Escherichia coli
Purification: recombinant enzyme

Haase, I.; Mörtl, S.; Köhler, P.; Bacher, A.; Fischer, M. Biosynthesis of riboflavin in archaea. 6,7-dimethyl-8-ribityllumazine synthase of Methanococcus jannaschii (2003), Eur. J. Biochem., 270, 1025-1032.
Organisms: Aquifex aeolicus, Methanocaldococcus jannaschii
Protein: ribH (Q57751) [Methanocaldococcus jannaschii]
Natural substrates and products: 5-amino-6-(1-D-ribitylamino)pyrimidine-2,4(1H,3H)-dione + (S)-2-hydroxy-3-oxobutyl dihydrogen phosphate -> 6,7-dimethyl-8-(1-D-ribityl)lumazine + phosphate + 2 H2O (the enzyme is involved in biosynthesis of riboflavin) [Aquifex aeolicus, Methanocaldococcus jannaschii]
Substrates and products: 5-amino-6-(1-D-ribitylamino)pyrimidine-2,4(1H,3H)-dione + (S)-2-hydroxy-3-oxobutyl dihydrogen phosphate -> 6,7-dimethyl-8-(1-D-ribityl)lumazine + phosphate + 2 H2O [Aquifex aeolicus, Methanocaldococcus jannaschii]; 5-amino-6-ribitylamino-2,4(1H,3H)-pyrimidinedione + L-3,4-dihydroxybutan-2-one 4-phosphate -> 6,7-dimethyl-8-(1-D-ribityl)lumazine + 2 H2O + phosphate [Aquifex aeolicus]
KM: 0.01 mM for 5-amino-6-ribitylamino-2,4(1H,3H)-pyrimidinedione (37°C, pH 7.0) [Aquifex aeolicus]; 0.0125 mM for 5-amino-6-ribitylamino-2,4(1H,3H)-pyrimidinedione (37°C, pH 7.0) [Methanocaldococcus jannaschii]; 0.026 mM for L-3,4-dihydroxybutan-2-one 4-phosphate (37°C, pH 7.0) [Aquifex aeolicus]; 0.052 mM for L-3,4-dihydroxybutan-2-one 4-phosphate (37°C, pH 7.0) [Methanocaldococcus jannaschii]
Specific activity: 0.011 µmol/min/mg (37°C, pH 7.0) [Methanocaldococcus jannaschii]; 0.031 µmol/min/mg (37°C, pH 7.0) [Aquifex aeolicus]
Subunits: 60-mer (60 * 15645, the enzyme can form capsids with icosahedral 532 symmetry consisting of 60 subunits, electrospray mass spectrometry) [Methanocaldococcus jannaschii]; 60-mer (60 * 16000, the enzyme can form capsids with icosahedral 532 symmetry consisting of 60 subunits, SDS-PAGE) [Methanocaldococcus jannaschii]
Molecular weight: 15645 Da (60 * 15645, the enzyme can form capsids with icosahedral 532 symmetry consisting of 60 subunits, electrospray mass spectrometry) [Methanocaldococcus jannaschii]; 16000 Da (60 * 16000, the enzyme can form capsids with icosahedral 532 symmetry consisting of 60 subunits, SDS-PAGE) [Methanocaldococcus jannaschii]
pH optimum: 7 (assay at) [Aquifex aeolicus, Methanocaldococcus jannaschii]
Temperature optimum: 37 °C (assay at) [Aquifex aeolicus, Methanocaldococcus jannaschii]
Cloning: expression in Escherichia coli [Methanocaldococcus jannaschii]
Purification: recombinant enzyme [Methanocaldococcus jannaschii]
Names used: MJ0303 [Methanocaldococcus jannaschii]